Selenocysteinyl-tRNA(Sec) biosynthesis in Shewanella pealeana (strain ATCC 700345 / ANG-SQ1)

Class: Aminoacyl-tRNA biosynthesis

Sub-pathway: L-seryl-tRNA(Sec) from L-serine and tRNA(Sec)
Step 1 of 1: Serine--tRNA ligase, gene serS (Spea_2229), UniProt A8H4R2, EC 6.1.1.11
  tRNA(Ser) + L-serine + ATP = L-seryl-tRNA(Ser) + AMP + diphosphate + H(+) [RHEA:12292]
  tRNA(Sec) + L-serine + ATP = L-seryl-tRNA(Sec) + AMP + diphosphate + H(+) [RHEA:42580]
  Location: Cytoplasm
  Evidence for the pathway: by sequence model
